Category: Normal tissues except
Organism: Homo sapiens
Source: UniProt tissue, tissue

Members (4):
1. BAGE2, BAGE3, BAGE4, BAGE5